PRE1 (SGD:S000000814)
GO-CAM causal activity model. Organism: Saccharomyces cerevisiae S288C.

Annotated activities:
- PRE1 has endopeptidase activator activity [PMID 8808631]
- PRE1 acts in proteasomal ubiquitin-independent protein catabolic process [PMID 19162040]
- PRE1 acts in proteasome-mediated ubiquitin-dependent protein catabolic process [PMID 11545745]
Other statements:
- PRE1 (located in endoplasmic reticulum membrane) [PMID 15973433]
- PRE1 (located in nucleus) [PMID 10419517]
- PRE1 (part of proteasome core complex, beta-subunit complex) [PMID 9087403]